# proton-translocating NAD(P)+ transhydrogenase subunit alpha
KEGG ortholog K00324
Symbol: pntA
EC: 7.1.1.1

## Reactions catalysed
- NADPH + NAD+ + H+ <=> NADP+ + NADH + H+ (R13176)

## Pathways
- Nicotinate and nicotinamide metabolism (map00760)
- Metabolic pathways (map01100)

## Functional classification
- Enzymes > 7. Translocases > 7.1  Catalysing the translocation of protons > 7.1.1  Linked to oxidoreductase reactions > 7.1.1.1  proton-translocating NAD(P)+ transhydrogenase

## Genes in model organisms
- Escherichia coli K-12 MG1655: pntA
- Mycobacterium tuberculosis H37Rv: pntAa, pntAb
- Pseudomonas aeruginosa PAO1: pntAA, pntAB
- Synechocystis sp. PCC 6803: pntA

## Cross-references
- COG: COG3288
- GO: 0008750
- TC: 3.D.2.1 3.D.2.2

## References
- Clarke DM et al. Nucleotide sequence of the pntA and pntB genes encoding the pyridine nucleotide transhydrogenase of Escherichia coli. Eur J Biochem 158:647-53 (1986) PMID:3525165
